# PLEKHG5
Organism: Homo sapiens
Identifier: O94827
Protein name: Pleckstrin homology domain-containing family G member 5

Regulation collected from pathway and interaction resources:
Signalling regulators without a cited paper, each activates PLEKHG5: TNFSF15 [KEGG]
CTCF (Transcriptional repressor CTCF) regulates transcription of PLEKHG5 [ENCODE-proximal, HOCOMOCO, PAZAR, ReMap, DoRothEA confidence B; PMID 21795385]
ESR2 (Estrogen receptor beta) regulates transcription of PLEKHG5 [PAZAR; PMID 21235772]
ETS1 (Protein C-ets-1) regulates transcription of PLEKHG5 [PAZAR, ReMap, DoRothEA confidence B; PMID 20019798]
HNF4A (Hepatocyte nuclear factor 4-alpha) regulates transcription of PLEKHG5 [HOCOMOCO, PAZAR, DoRothEA confidence C; PMID 21646355]
SMARCA4 (SWI/SNF-related matrix-associated actin-dependent regulator of chromatin subfamily A member 4) regulates transcription of PLEKHG5 [PAZAR; PMID 19505939]

Intercellular roles and location: intracellular, plasma membrane